Source: MetaCyc pathway diagram

Processes:
1. SAM + (2S)-naringenin => SAH + (2S)-sakuranetin + H+
   catalysed by: Os12g0240900 (inhibited by Ni2+, Zn2+, Mn2+, cycloheximide, Cu2+, Cd2+, Hg2+)

The pathway described above is: sakuranetin biosynthesis

Identifier: PWY-5116
